Oxyopinin 1
KEGG compound C20111

[Properties]
Sequence: FRGLAKLLKI GLKSFARVLK KVLPKAAKAG KALAKSMADE NAIRQQNQ
Type: Peptide

[Classification]
Natural toxins > Venoms > Spider venoms > Oxyopinins

[Cross-references]
PubChem: 135626571
